Organisms with evidence: Coffea arabica, Coffea canephora
Source: PlantCyc 17.0

Reaction steps (part 1 of 2):
1. 4-coumarate + coenzyme A + ATP => (E)-4-coumaroyl-CoA + AMP + pyrophosphate (EC 6.2.1.12)
   enzyme: 4-coumarate coenzyme A ligase [Lithospermum erythrorhizon], encoded by LE4CL-1; activated by Mg2+ (allosteric); evidence: PMID 8564301, 12232327. Note: 4-coumarate coenzyme A ligase (4CL) is the first enzyme involved in the conversion of 4-coumarate to 4-hydroxybenzoate, an important intermediate in the biosynthesis of quinones, general phenylpropanoid biosynthesis, and lignin biosynthesis. Two near full-length cDNAs (LE4CL-1, LE4CL-2), which encode 4-coumarate coenzyme A ligase (4CL), were cloned from a library of Lithospermum erythrorhizon. Genomic southern blot experiments suggested that there are probably three copies of LE4CL-1, whose transcription level was higher than that of LE4CL-2, in the Lithospermum erythrorhizon genome. The enzyme activity was demonstrated in cell free extracts, and was dependent on ATP, Mg2+, and coenzyme A.
   enzyme: 4-coumarate coenzyme A ligase [Arabidopsis thaliana], encoded by 4CL5 (AT3G21230)
   enzyme: 4-Coumarate:coenzyme A ligase [Sorghum bicolor], encoded by Sb04g005210.1; evidence: PMID 22313236. Note: 4-coumarate:CoA ligase (4CL) catalyzes the formation of 4-coumaroyl CoA, a precursor of monolignols. Phylogenetic analysis of the sorghum genome revealed 24 4CL(-like) proteins, five of which cluster with bona fide 4CLs from other species. Using a map-based cloning approach and analysis of two independent mutant alleles, the sorghum brown midrib2 (bmr2) locus was shown to encode 4CL. In vitro enzyme assays indicated that its preferred substrate is 4-coumarate. Missense mutations in the two bmr2 alleles result in loss of 4CL activity, probably as a result of improper folding as indicated by molecular modeling. Bmr2 is the most highly expressed 4CL in sorghum stems, leaves and roots, both at the seedling stage and in pre-flowering plants, but the products of several paralogs also display 4CL activity and compensate for some of the lost activity. The contribution of the paralogs varies between developmental stages and tissues. Gene expression assays indicated that Bmr2 is under auto-regulatory control, as reduced 4CL activity results in over-expression of the defective gene. Several 4CL paralogs are also up-regulated in response to the mutation.
   enzyme: 4-coumarate--CoA ligase [Oryza sativa], encoded by LOC_Os02g08100.1 (LOC_Os02g08100); evidence: PMID 21807887. Note: 4-Coumarate:coenzyme A ligase (4CL; EC 6.2.1.12) is a key enzyme in the phenylpropanoid metabolic pathways for monolignol and flavonoid biosynthesis. Its function is not completely understood in monocotyledons, which display a different monolignol composition and phenylpropanoid profile. In this study, five members of the 4CL gene family in the rice (Oryza sativa) genome were cloned and analyzed. Suppression of the expression of one of them, Os4CL3, resulted in significant lignin reduction, shorter plant growth, and other morphological changes. The 4CL-suppressed transgenics also displayed decreased panicle fertility, which may be attributed to abnormal anther development as a result of disrupted lignin synthesis. This study demonstrates that the rice 4CLs exhibit different in vitro catalytic properties from those in dicots and that 4CL-mediated metabolism in vivo may play important roles in regulating a broad range of biological events over the course of rice growth and development.
   enzyme: 4-coumarate--CoA ligase [Petroselinum crispum], encoded by 4CL2; evidence: PMID 921295, 3169018, 23644174. Note: There are two 4-coumarate:CoA ligase (4CL) isoenzymes in parsley (Petroselinum crispum, enoded by the 4CL1 and 4CL2 genes. The enzymes are specific for cinnamate and its ring-substituted derivatives. Similar activity has been observed with 4-coumarate and ferulate. The enzymes activity increases greatly upon irradiation of the cells. Near full-length cDNAs corresponding to the two genes have been sequenced and their primary structures were deduced. In order to purify the enzymes, RNA isolated from elicitor-treated cells was translated in vitro, and the products were immunoprecipitated with 4CL-specific antiserum and separated by two-dimensional polyacrylamide-gel electrophoresis. The two isoenzymes, which are nearly identical in their primary structures, are indistinguishable with regard to substrate specificity. The 4CL2 gene has been cloned and expressed in Escherichia coli for multiple projects aimed at the recombinant production of flavonoids [PMID 17468269, 23644174].
   enzyme: 4-coumarate:coenzyme A ligase [Pinus massoniana], encoded by 4CL1. Note: The coumarate:coenzyme A ligase 1 gene, isolated from Pinus massoniana Lamb (Pm4CL1), was functionally characterized using transgenic tobacco (Nicotiana tabacum L.) as a model plant. Results revealed that 4CL1 enzyme activity and lignin content in most antisense Pm4CL1 transgenic tobacco lines were decreased as compared to wild-type. In contrast, in the sense Pm4CL1 transgenic tobacco lines, average 4CL1 enzyme activity and lignin content were increased. These results support the participation of Pm4CL1 in lignin biosynthesis in P. massoniana.
   enzyme: 4-coumarate-CoA ligase [Arabidopsis thaliana], encoded by 4CL1 (AT1G51680), 4CL2 (AT3G21240), 4CL3 (AT1G65060); evidence: PMID 10417722. Note: 4-coumarate coenzyme A ligase is encoded by a gene family of three members, 4CL1, 4CL2 and 4CL3. The 4CL1, 4CL2 and 4CL3 proteins were expressed in E. coli where they were shown to have different substrate specificities. 4CL1 has higher substrate specificity for 4-coumarate and caffeate than ferulate. 4CL2 has higher specificity for caffeate than coumarate, and ferulate is not a substrate of 4CL2. 4CL3 has higher specificity for 4-coumarate than caffeate and ferulate. All three proteins are also able to convert cinnamate, albeit with low efficiency, and none would convert sinapate.
   enzyme: 4-coumarate coenzyme A ligase [Arabidopsis thaliana], encoded by 4CL1 (AT1G51680); evidence: PMID 10417722. Note: 4-coumarate coenzyme A ligase is encoded by a gene family of three members, 4CL1, 4CL2 and 4CL3. The 4CL1, 4CL2 and 4CL3 proteins were expressed in E. coli where they were shown to have different substrate specificities. 4CL1 has higher substrate specificity for 4-coumarate and caffeate than ferulate. 4CL2 has higher specificity for caffeate than coumarate, and ferulate is not a substrate of 4CL2. 4CL3 has higher specificity for 4-coumarate than caffeate and ferulate. All three proteins are also able to convert cinnamate, albeit with low efficiency, and none would convert sinapate.
   enzyme: 4-Coumarate:coenzyme A ligase [Panicum virgatum], encoded by Pavirv00037939m; evidence: PMID 21790609. Note: 4-Coumarate:coenzyme A ligase (4CL) is one of the key enzymes involved in the monolignol biosynthethic pathway. Two homologous 4CL genes, Pv4CL1 and Pv4CL2, were identified in switchgrass (Panicum virgatum) through phylogenetic analysis. Gene expression patterns and enzymatic activity assays suggested that Pv4CL1 is involved in monolignol biosynthesis. Stable transgenic plants were obtained with Pv4CL1 down-regulated. RNA interference of Pv4CL1 reduced extractable 4CL activity by 80%, leading to a reduction in lignin content with decreased guaiacyl unit composition. Altered lignification patterns in the stems of RNAi transgenic plants were observed with phloroglucinol-HCl staining. The transgenic plants also had uncompromised biomass yields. The results supports that Pv4CL1, but not Pv4CL2, is the key 4CL isozyme involved in lignin biosynthesis.
   enzyme: 4-coumarate coenzyme A ligase [Lithospermum erythrorhizon], gene not recorded
   enzyme: 4-coumarate:CoA ligase [Hypericum calycinum], encoded by CNL; activated by K+, Mg2+; located in peroxisome; evidence: PMID 22992510. Note: CNL has cinnamate:CoA ligase activity based on in vitro assays. Though CNL can act on a number of substrates, the level of activity is substantially reduced when compounds other than trans-cinnamate are used in the assay. For example, CoA ligase activity is drops by almost 80% when 4-coumarate is used as the substrate. Transcripts of CNL are up-regulated following treatment with a yeast elicitor and prior to production of the hyperxanthone E phytoalexin suggesting that this enzyme helps to shunt trans-cinnamate towards benzenoid compound biosynthesis, such as hyperxanthone E biosynthesis, and away from phenylpropanoid biosynthesis. The activity of this enzyme depends on Mg2+ and K+. Optimal concentrations for these cations are 2.5 and 100 mM, respectively.
   enzyme: 4-coumarate:CoA ligase [Petunia x hybrida], encoded by CNL; located in peroxisome; evidence: PMID 22649270, 22771854. Note: CNL (CiNnamate:CoA Ligase),also known as AAE (Acyl Activating Enzyme), is believed to perform the first committed step in a benzenoid biosynthetic route in Petunia x hybrida [PMID 22771854, 22649270]. Recombinant His-tagged CNL affinity-purified from E.coli showed activity with 4-coumarate, trans-caffeate, and trans-cinnamate in vitro. But, it had the highest affinity for and highest catalytic activity with trans-cinnamate suggesting that this is the preferred endogenous substrate for this enzyme. CNL/AAE did not show any activity with ferulic acid, benzoic acid, or short, medium, or long-chain fatty acids. Its cinnamate:CoA ligase activity was further supported through experiments performed using a chemically refolded recombinant preparation of CNL derived from a cDNA that gives rise to a shorter protein. Several additional types of evidence support the identity of CNL/AAE as a trans-cinnamate:CoA ligase. First, changes in AAE transcripts levels seem to match those observed for other enzymes participating in the floral volatile benzenoid/phenylpropanoid biosynthetic pathway and CNL/AAE transcripts are similarly expressed at a notably higher level in petal limb tissue. Second, RNAi-based analyses reveal that knocking down CNL/AAE transcript levels compromise the ability of the plants to produce benzenoid compounds downstream of benzoyl-CoA such as phenylethylbenzoate and benzylbenzoate. Finally, CNL/AAE localizes to the peroxisome consistent with the localization of another enzyme in this pathway [PMID 22649270, 22771854, 19659733].
2. L-quinate + (E)-4-coumaroyl-CoA => trans-5-O-(4-coumaroyl)-D-quinate + coenzyme A (EC 2.3.1.133)
   enzyme: hydroxycinnamoyl-CoA quinate hydroxycinnamoyltransferase [Coffea canephora], encoded by HQT. Note: A cDNA clone was islated from tissues of C.caenophora. The cDNA was recombinantly expressed in E.coli and purified on GST tag column. The purified recombinant protein was capable of catalyzing the substrate coumaroyl-CoA to coumaroylquinate. This protein was desginated as HCT and found to be expressed in tissues and excessively in green fruits of coffee.
   enzyme: 4-coumaroyl-CoA:quinate O-(hydroxycinnamoyl)transferase [Arabidopsis thaliana], encoded by AT5G48930
   enzyme: hydroxycinnamoyl-CoA: shikimate/quinate hydroxycinnamoyltransferase [Nicotiana tabacum], encoded by HCT; evidence: PMID 12381722. Note: The enzyme catalyzing the formation of both p-coumaroyl/caffeoyl shikimate and quinate esters, i.e. hydroxycinnamoyl-Coenzyme A shikimate/quinate hydroxylcinnamoyl-transferase (HCT) was partially purified from stems of tobacco and recombinant expressed in E. coli. HCT also was able to catalyze the reverse reaction (thioesterase reaction), i.e. the formation of caffeoyl-CoA and p-coumaroyl-CoA from the corresponding hydroxycinnamoylesters indicating that the enzyme is involved both in upstream and downstream reactions relative from the 3'-hydroxylation of those esters.
3. trans-5-O-(4-coumaroyl)-D-quinate + dioxygen + a reduced [NADPH-hemoprotein reductase] => chlorogenate + H2O + an oxidized [NADPH-hemoprotein reductase] (EC 1.14.14.96)
   enzyme: p-coumaroyl quinate/shikimate 3'-hydroxylase [Coffea canephora], encoded by C3H1. Note: A cDNA clone was isolated from tissues of C. caenophora. The cDNA was recombinantly expressed in E.coli and the protein was purified by GST tag chromatography. The purified recombinant protein was shown to to be a p-coumaroyl quinate/shikimate 3'-hydroxylase. The transcript was expressed in all tissues and a little more fluctuation was observed in small green grains of the coffee berry.
   enzyme: p-coumaroyl shikimate/quinate 3'-hydroxylase [Arabidopsis thaliana], encoded by REF8 (AT2G40890); located in endoplasmic reticulum; evidence: PMID 11967091, 11967092, 11429408. Note: The enzyme activity towards substrate 4-coumarate is low. However, it very actively converts the shikimate and quinate esters of 4-coumarate.
   enzyme: 5-O-(4-coumaroyl)-D-quinate/shikimate 3'-hydroxylase [Daucus carota], gene not recorded; evidence: PMID 2821918. Note: Cell suspension cultures catalyze the formation of trans-5-O-caffeoyl-D-quinate (chlorogenate) from trans-5-O-(4-coumaroyl)-D-quinate. trans-5-O-(4-Coumaroyl)shikimate is converted to about the same extent to trans-5-O-caffeoylshikimate. The reaction is strictly dependent on molecular oxygen and on NADPH as reducing cofactor. Competition experiments as well as induction and inhibition phenomena indicate that there is only one enzyme species which is responsibl for the hydroxylation of the 5-O-(4-coumaric) esters of both D-quinate and shikimate. The activity of this enzyme is greatly increased by in vivo irradiation of the cells with blue/uv light.
   enzyme: p-coumaroyl ester 3'-hydroxylase [Coffea canephora], encoded by CYP98A35; evidence: PMID 17333503. Note: A cDNA clone was isolated from different tissues of C. caenophora plant. The cDNA was recombinantly expressed in yeast and the overexpressed protein in the presence of p-coumaroylshikimate as substrate formed caffeoylshikimate with higher efficiency than the second gene; CYP98A36. It was also able to form caffeoylquinate when incubated with the substrate p-coumaroylquinate, unlike CYP98A36 which did not catalyze this reaction.
4. chlorogenate + coenzyme A <=> (E)-caffeoyl-CoA + L-quinate (EC 2.3.1)
   enzyme: hydroxycinnamoyl-coenzyme A shikimate/quinate hydroxycinnamoyl transferase [Coffea canephora], encoded by HCT. Note: A cDNA clone was isolated from c.caenophora tissues and the cDNA was recombinantly expressed in E.coli and the protein was shown to be a functional enzyme that catalyzes caffeoyl-CoA and quinic acid or shikimic acid. coffee HCT sequence exhibits 86.9 and 78.3% identity with the tobacco and A. thaliana HCT sequences respectively and also demonstrates that the coffee HCT protein sequence has two conserved sequences, HXXXD and DFGWG, previously identified as key regions in plant acyltransferases
   enzyme: caffeoyl-CoA:quinate O-(hydroxycinnamoyl)transferase [Arabidopsis thaliana], encoded by AT5G48930
   enzyme: hydroxycinnamoyl-CoA: shikimate/quinate hydroxycinnamoyltransferase [Nicotiana tabacum], encoded by HCT; evidence: PMID 12381722. Note: The enzyme catalyzing the formation of both p-coumaroyl/caffeoyl shikimate and quinate esters, i.e. hydroxycinnamoyl-Coenzyme A shikimate/quinate hydroxylcinnamoyl-transferase (HCT) was partially purified from stems of tobacco and recombinant expressed in E. coli. HCT also was able to catalyze the reverse reaction (thioesterase reaction), i.e. the formation of caffeoyl-CoA and p-coumaroyl-CoA from the corresponding hydroxycinnamoylesters indicating that the enzyme is involved both in upstream and downstream reactions relative from the 3'-hydroxylation of those esters.
   enzyme: hydroxycinnamoyl CoA quinate transferase [Solanum lycopersicum], encoded by HQT; evidence: PMID 15107863. Note: A cDNA clone was isolated from Solanum lycopersicum tissues, and recombinantly expressed in E.coli. The expressed protein was a hydroxycinnamoyl-CoA quinate: hydroxycinnamoyl transferase (HQT) that catalyzed the formation of chlorogenic acid. HQT accepted both caffeoyl-CoA and p-coumaroyl CoA as thioester-activated substrates, with either quinate or shikimate, and synthesized caffeoyl quinate, p-coumaroyl quinate. The enzyme function was determined by transiently expressing it in Nicotiana benthamiana.
5. shikimate + (E)-4-coumaroyl-CoA => trans-5-O-(4-coumaroyl)shikimate + coenzyme A (EC 2.3.1.133)
   enzyme: hydroxycinnamoyl-CoA shikimate/quinate hydroxycinnamoyl transferase [Coffea canephora], encoded by HCT. Note: A cDNA clone was isolated from c.caenophora tissues and the cDNA was recombinantly expressed in E.coli and the protein was shown to be a functional enzyme that catalyzes caffeoyl-CoA and quinic acid or shikimic acid. coffee HCT sequence exhibits 86.9 and 78.3% identity with the tobacco and A. thaliana HCT sequences respectively and also demonstrates that the coffee HCT protein sequence has two conserved sequences, HXXXD and DFGWG, previously identified as key regions in plant acyltransferases
   enzyme: shikimate O-hydroxycinnamoyl transferase [Trifolium pratense], encoded by HCT1b; evidence: PMID 19525325. Note: A cDNA clone was isolated from red clover and the cDNA encoded a protein that shared identity with hydroxycinnamoyl transferases. The cDNA was recombinantly expressed in E.coli and functionally characterized. The enzyme catalyzes the transfers caffeoyl or p-coumaroyl moieties from a coenzyme A-thiolester to shikimate but not malate
   enzyme: hydroxycinnamoyl-CoA: shikimate/quinate hydroxycinnamoyltransferase [Arabidopsis thaliana], encoded by AT5G48930
   enzyme: shikimate O-hydroxycinnamoyltransferase [Trifolium pratense], encoded by HCT1a; evidence: PMID 19525325. Note: A cDNA clone was isolated from red clover and the cDNA encoded a protein that shared identity with hydroxycinnamoyl transferases. The cDNA was recombinantly expressed in E.coli and functionally characterized. The enzyme catalyzes the transfers caffeoyl or p-coumaroyl moieties from a coenzyme A-thiolester to shikimate but not malate.
   enzyme: hydroxycinnamoyl-CoA: shikimate/quinate hydroxycinnamoyltransferase [Nicotiana tabacum], encoded by HCT; evidence: PMID 12381722. Note: The enzyme catalyzing the formation of both p-coumaroyl/caffeoyl shikimate and quinate esters, i.e. hydroxycinnamoyl-Coenzyme A shikimate/quinate hydroxylcinnamoyl-transferase (HCT) was partially purified from stems of tobacco and recombinant expressed in E. coli. HCT also was able to catalyze the reverse reaction (thioesterase reaction), i.e. the formation of caffeoyl-CoA and p-coumaroyl-CoA from the corresponding hydroxycinnamoylesters indicating that the enzyme is involved both in upstream and downstream reactions relative from the 3'-hydroxylation of those esters.
   follows step 1

The pathway described above is: chlorogenic acid biosynthesis I (part 1 of 2)

Identifier: PWY-6039
Pathway class: Cinnamate Biosynthesis
Linked pathways: (E)-4-coumaroyl-CoA -> phenylpropanoid biosynthesis, initial reactions
Expected taxonomic range: Viridiplantae; Rubiaceae
References: PMID 18069248, 17333503, 12861362, 15107863

Summary:
Chlorogenic acids (CGAs) are a group of soluble phenolic compounds that are produced by a variety of plants, including Coffea canephora (robusta coffee). CGAs include esters formed between certain hydroxycinnamic acids and quinate or its derivative shikimate. The most common CGA compound is 5-caffeoylquinate (5-CQA) [PMID 17333503]. Other main groups of CGAs identified in green coffee beans include other CQA isomers, as well as dicaffeoylquinic and feruloylquinic acid isomers [PMID 12861362]. CGAs fulfil various physiological roles in plants. For example, they are known to be involved in the protection of plants from abiotic stresses such as UV damage and in increased resistance to bacterial infections [PMID 15107863]. Biosynthesis of 5-CQA can be catalyzed by the cytochrome P450 enzyme, CYP98A36. However, that enzyme can only hydroxylate the chlorogenic acid precursor 4-coumaroyl quinate. Another enzyme, CYP98A35, is able to metabolize both 4-coumaroyl quinate and 4-coumaroylshikimate with the same efficiency. CGA biosynthesis and accumulation occurred mainly in the shoot tip and in the phloem of the vascular bundles. The biosynthetic activity of chlorogenic acids was clearly reduced in ripening and ripe seeds, especially in Coffea canephora [PMID 18069248]. An alternate pathway for CGA biosynthesis is described in chlorogenic acid biosynthesis II.
